UMP biosynthesis via de novo pathway in Parabacteroides distasonis (strain ATCC 8503 / DSM 20701 / CIP 104284 / JCM 5825 / NCTC 11152)

Class: Pyrimidine metabolism

Sub-pathway: (S)-dihydroorotate from bicarbonate
Step 2 of 3: Aspartate carbamoyltransferase catalytic subunit, gene pyrB (BDI_0841), UniProt A6LA97, EC 2.1.3.2
  carbamoyl phosphate + L-aspartate = N-carbamoyl-L-aspartate + phosphate + H(+) [RHEA:20013]
  Function: Catalyzes the condensation of carbamoyl phosphate and aspartate to form carbamoyl aspartate and inorganic phosphate, the committed step in the de novo pyrimidine nucleotide biosynthesis pathway.
  Evidence for the pathway: by sequence model

Sub-pathway: orotate from (S)-dihydroorotate (NAD(+) route)
Step 1 of 1: Dihydroorotate dehydrogenase B (NAD(+)), catalytic subunit, gene pyrD (BDI_1112), UniProt A6LB11, EC 1.3.1.14
  (S)-dihydroorotate + NAD(+) = orotate + NADH + H(+) [RHEA:13513]
  Cofactors: FMN
  Location: Cytoplasm

Sub-pathway: UMP from orotate
Step 2 of 2: Orotidine 5'-phosphate decarboxylase, gene pyrF (BDI_2103), UniProt A6LDS0, EC 4.1.1.23
  orotidine 5'-phosphate + H(+) = UMP + CO2 [RHEA:11596]
  Evidence for the pathway: by sequence model
